Tetrahydrofolate interconversion in Cronobacter sakazakii (strain ATCC BAA-894) (Enterobacter sakazakii)

Class: One-carbon metabolism

Member: Bifunctional protein FolD, gene folD (ESA_02756), UniProt A7MJZ6, EC 1.5.1.5, 3.5.4.9
  (6R)-5,10-methylene-5,6,7,8-tetrahydrofolate + NADP(+) = (6R)-5,10-methenyltetrahydrofolate + NADPH [RHEA:22812]
  (6R)-5,10-methenyltetrahydrofolate + H2O = (6R)-10-formyltetrahydrofolate + H(+) [RHEA:23700]
  Evidence for the pathway: by sequence model
Member: Serine hydroxymethyltransferase, gene glyA (ESA_00711), UniProt A7MGY5, EC 2.1.2.1
  (6R)-5,10-methylene-5,6,7,8-tetrahydrofolate + glycine + H2O = (6S)-5,6,7,8-tetrahydrofolate + L-serine [RHEA:15481]
  Cofactors: pyridoxal 5'-phosphate
  Location: Cytoplasm
  Evidence for the pathway: by sequence model
